curacin intermediate-[CurK pks] (cpd48574) in ModelSEED biochemistry

formula C33H51N4O9PR2S2, charge 0; SMILES *[NH2+][C@@H](COP(=O)([O-])OCC(C)(C)[C@@H](O)C(=O)NCCC(=O)NCCSC(=O)CC/C(C)=C/C=C/CC/C=C\[C@@H]1CSC([C@@H]2C[C@@H]2C)=N1)C(*)=O

MetaCyc Acyl-CurK

Formed in:
- 2 NADPH + 3 H+ + Malonyl-CoA + curacin intermediate-[CurJ pks] + a holo acp domain within [CurK pks] <=> H2O + 2 NADP + CoA + CO2 + curacin intermediate-[CurK pks] + a holo acp domain within [CurJ pks] (rxn57528)
Consumed in:
- NADPH + S-Adenosyl-L-methionine + H+ + Malonyl-CoA + curacin intermediate-[CurK pks] + a holo acp domain within [CurL pks] <=> NADP + CoA + CO2 + S-Adenosyl-homocysteine + curacin intermediate-[CurL pks] + a holo acp domain within [CurK pks] (rxn57808)